# Glaucine
KEGG compound C09446

## Properties
- Formula: C21H25NO4
- Exact mass: 355.1784
- Mol weight: 355.43

## Classification
- Phytochemical compounds > Alkaloids > Alkaloids derived from tyrosine > Isoquinoline alkaloids

## Comment
- Same as: D08014

## Cross-references
- CAS: 475-81-0
- PubChem: 11637
- KNApSAcK: C00001861
- PDB-CCD: 08V[PDBj]
- NIKKAJI: J12.036G
